Pathway figure: Fungal Communication Requires the MAK-2 Pathway Elements STE-20 and RAS-2, the NRC-1 Adapter STE-50 and the MAP Kinase Scaffold HAM-5
Paper: Fungal Communication Requires the MAK-2 Pathway Elements STE-20 and RAS-2, the NRC-1 Adapter STE-50 and the MAP Kinase Scaffold HAM-5. Anne Dettmann, et al. PLoS Genet. 2014 Nov;10(11):e1004762. PMC4239118, F6
Automatic matches of the figure's words to Homo sapiens gene names (unchecked): CAP1, MST1

Caption: Ligand-induced activation of an unknown receptor may be transmitted through plasma membrane-associated STE-20, RAS-2 and CAP-1, which signal toward the NRC-1/STE-50 complex and recruit the MAPK cascade through activation and clustering of the scaffold HAM-5 at intracellular puncta. MAK-2 activation triggers nuclear gene expression through interaction with the transcription factor PP-1 and the RCO-1/RCM-1 complex and the cytosolic activation of the secretory pathway and cell polarity machineries to coordinate pulsed signal release and chemotrophic growth towards the partner cell, respectively. MAK-2 activity is also required for termination of the receiver phase, potentially through negative feedback phosphorylation of the MAPK and disassembly of the MAK-2/HAM-5 module. MAK-2 pathway function may also be regulated through the STRIPAK complex, the CK2 heterodimer, membrane lipid composition, the septum-associated septation initiation network SIN and motor protein-dependent vesicle trafficking.
